EC 1.11.1.19, dye decolorizing peroxidase (SABIO-RK enzyme)
Other names: Reactive-Blue-5:hydrogen-peroxide oxidoreductase; DyP; DyP-type peroxidase
Class: Oxidoreductases > Acting on a peroxide as acceptor (peroxidases) > Peroxidase

Reactions measured:
- 2 H2O2 + Reactive blue 5 <-> 2 H2O + Phthalate + 3-((4-Amino-6-chloro-1,3,5-triazin-2-yl)amino)benzenesulfonate + 2,2'-Disulfonyl azobenzene